Pathway: fatty acid beta-oxidation
Organism: Shewanella sediminis (strain HAW-EB3)

Class: Lipid metabolism

Member: Fatty acid oxidation complex subunit alpha, gene fadB (Ssed_0023), UniProt A8FP63, EC 4.2.1.17, 5.1.2.3, 5.3.3.8, 1.1.1.35
  a (3S)-3-hydroxyacyl-CoA + NAD(+) = a 3-oxoacyl-CoA + NADH + H(+) [RHEA:22432]
  a (3S)-3-hydroxyacyl-CoA = a (2E)-enoyl-CoA + H2O [RHEA:16105]
  a 4-saturated-(3S)-3-hydroxyacyl-CoA = a (3E)-enoyl-CoA + H2O [RHEA:20724]
  (3S)-3-hydroxybutanoyl-CoA = (3R)-3-hydroxybutanoyl-CoA [RHEA:21760]
  a (3Z)-enoyl-CoA = a 4-saturated (2E)-enoyl-CoA [RHEA:45900]
  a (3E)-enoyl-CoA = a 4-saturated (2E)-enoyl-CoA [RHEA:45228]
  Evidence for the pathway: by sequence model
Member: 3-ketoacyl-CoA thiolase, gene fadI (Ssed_1628), UniProt A8FTR6, EC 2.3.1.16
  an acyl-CoA + acetyl-CoA = a 3-oxoacyl-CoA + CoA [RHEA:21564]
  Location: Cytoplasm
  Evidence for the pathway: by sequence model
